Mecr (MGI:MGI:1349441)
GO-CAM causal activity model. Organism: Mus musculus.

Annotated activities:
- Mecr has nuclear receptor binding [sequence orthology: PMID 9795230]
Other statements:
- Mecr (located in cytosol) [sequence orthology: PMID 9795230]
- Mecr (located in mitochondrion) [high throughput direct assay: PMID 18614015]
- Mecr (located in nucleus) [sequence orthology: PMID 9795230]